Colorectal liver metastasis: molecular mechanism and interventional therapy
Colorectal liver metastasis: molecular mechanism and interventional therapy. Hui Zhou, et al. Signal Transduct Target Ther. 2022;7:70. PMC8897452, F7

Schematic illustration of TGF-β pathway regulatory mechanisms

Automatic matches of the figure's words to Homo sapiens gene names (unchecked): CXCR4, SMAD2, SMAD3, SMAD4, ZEB1, STAT3
